Pivopril (USAN/INN)
KEGG drug D03763

Properties
- Formula: C16H27NO4S
- Exact mass: 329.1661
- Mol weight: 329.4549

Efficacy
- Antihypertensive, Angiotensin-converting enzyme inhibitor

Targets
- ACE (CD143)

Pathways of the targets
- Renin-angiotensin system (hsa04614)

Interactions
- Drug interaction

Class
- Cardiovascular agent
- DG01925  Renin-angiotensin system inhibitor
- DG01501  Angiotensin-converting enzyme inhibitor
- DG03231  Antihypertensive
- DG01501  Angiotensin-converting enzyme inhibitor

Classification
- Drug groups > Cardiovascular agent > DG01925  Renin-angiotensin system inhibitor > DG01501  Angiotensin-converting enzyme inhibitor
- Drug groups > Cardiovascular agent > DG03231  Antihypertensive > DG01501  Angiotensin-converting enzyme inhibitor
- Target-based classification of drugs > Enzymes > Hydrolases (EC3) > Peptidyl-dipeptidases > ACE (CD143)

Cross-references
- CAS: 81045-50-3
- PubChem: 17397852
- ChEBI: 188840
- LigandBox: D03763
- NIKKAJI: J25.812A
